Organism: Burkholderia vietnamiensis (strain G4 / LMG 22486) (Burkholderia cepacia (strain R1808))

Sub-pathway: glycine from L-threonine
Step 1 of 2: L-threonine 3-dehydrogenase, gene tdh (Bcep1808_3787), UniProt A4JKG7, EC 1.1.1.103
  L-threonine + NAD(+) = (2S)-2-amino-3-oxobutanoate + NADH + H(+) [RHEA:13161]
  Cofactors: Zn(2+)
  Location: Cytoplasm
  Evidence for the pathway: by sequence model

Pathway: L-threonine degradation via oxydo-reductase pathway (amino-acid degradation) in Burkholderia vietnamiensis (strain G4 / LMG 22486) (Burkholderia cepacia (strain R1808)).
